MNXR203429: reaction in the MetaNetX namespace

Reaction: 5,7-dibromo-L-tryptophan (MNXM1411925) + O2 (MNXM735438) = 5,7-dibromo-indole-3-carbonitrile (MNXM1411926) + H(+) (MNXM1) + glycolate (MNXM222) + H2O (WATER)
Mass and charge balanced.

The same reaction in each source database:
- Rhea 81787: 5,7-dibromo-L-tryptophan + O2 = 5,7-dibromo-indole-3-carbonitrile + glycolate + H2O + H(+)
